DDRGK1 (DDRGK domain containing 1)
Signalling relations curated in SPIKE. Organism: Homo sapiens.

- Interacts with: CDK5RAP3 (Y2H) [PMID 17145710, 17353931]